T05H10.7, Protein T05H10.7 (Caenorhabditis elegans)
===================================================

Lipid-related gene in the LIPID MAPS Proteome Database (LMP008140). Gene ID 174296. UniProt Q10003, G5ECZ6.

Synonyms: CELE_T05H10.7
GO function: phosphoric diester hydrolase activity (IEA); starch binding (IEA)
GO process: lipid metabolic process (IEA)
Domains: Carbohydrate binding module family 20; Carbohydrate-binding-like fold; Immunoglobulin-like fold; PLC-like phosphodiesterase, TIM beta/alpha-barrel domain